NKRF (NFKB repressing factor)
Signalling relations curated in SPIKE. Organism: Homo sapiens.

Upstream: MIR301A inhibits (-) NKRF by mrna stability [Ma 2011, PMID 21502305]
Downstream: NKRF inhibits (-) NFKB2 [Nourbakhsh 1999, PMID 10562553]
Downstream: NKRF inhibits (-) NFKB1 [Nourbakhsh 1999, PMID 10562553]
Downstream: NKRF inhibits (-) RELA [Nourbakhsh 1999, PMID 10562553]
Downstream: NKRF inhibits (-) REL [Nourbakhsh 1999, PMID 10562553]
Downstream: NKRF inhibits (-) NFkB by physical interaction, acting on NFkB_sub_I [Nourbakhsh 1999, PMID 10562553]
Interacts with: BCL6 (Y2H) [PMID 17145710]; NFKB1 (IP) [PMID 10562553]; NFKB2 (IP) [PMID 10562553]; RELA (IP) [PMID 10562553]; REL (IP) [PMID 10562553]